Ligand: ins-35
Organism: Caenorhabditis elegans

Receptors in cell-cell communication lists:
- daf-2 (Insulin-like receptor): listed by Armingol 2022; Insulin signaling; secreted; ILP to IGFR; literature supported